clostridiolysin S biosynthetic gene cluster from Clostridium sporogenes ATCC 15579 (MIBiG BGC0001170)

Organism: Clostridium sporogenes ATCC 15579 (NCBI taxon 471871)
Biosynthetic class: ribosomal, RiPP (RiPP type LAP; peptidases CLOSPO_01172)
Locus: DS981518.1, positions 691338-699823. Evidence linking the locus to the compound: Knock-out studies; Enzymatic assays
Annotation: completeness complete, quality questionable.

Compounds
- clostridiolysin S: bioactivity: cytotoxic

Genes, in cluster order
- CLOSPO_01168 (EDU38306.1): bacteriocin protoxin, streptolysin S family. predicted role: biosynthetic; domains TIGR03602
- sagB (CLOSPO_01169, EDU38307.1): streptolysin associated protein SagB. predicted role: biosynthetic; domains PF00881
- CLOSPO_01170 (EDU38308.1): bacteriocin biosynthesis cyclodehydratase, SagC family. predicted role: biosynthetic; domains Cytolysin_C_RRE, TIGR03603; EC 6.3.-.-
- CLOSPO_01171 (EDU38309.1): putative YcaO-like family. predicted role: biosynthetic; domains YcaO, TIGR03604
- CLOSPO_01172 (EDU38310.1): CAAX amino terminal protease family protein. predicted role: biosynthetic, additional; domains Abi
- CLOSPO_01173 (EDU38311.1): hypothetical protein
- CLOSPO_01174 (EDU38312.1): ABC transporter, ATP-binding protein. predicted role: transport
- CLOSPO_01175 (EDU38313.1): ABC-2 type transporter
- CLOSPO_01176 (EDU38314.1): ABC-2 type transporter

References: PMID 18375757, PMID 19286651, PMID 20581111, PMID 21822292